(3R)-hydroxy-(6Z,9Z,12Z)-octadecatrienoyl-CoA + NAD(+) = 3-oxo-(6Z,9Z,12Z)-octadecatrienoyl-CoA + NADH + H(+)
Rhea reaction RHEA:84871

Participants:
- (3R)-hydroxy-(6Z,9Z,12Z)-octadecatrienoyl-CoA [(3R,6Z,9Z,12Z)-3-hydroxyoctadecatrienoyl-CoA(4−)]: CHEBI:233779; formula C39H60N7O18P3S, charge -4; SMILES CCCCC/C=C\C/C=C\C/C=C\CC[C@@H](O)CC(=O)SCCNC(=O)CCNC(=O)[C@H](O)C(C)(C)COP(=O)([O-])OP(=O)([O-])OC[C@H]1O[C@@H](n2cnc3c(N)ncnc32)[C@H](O)[C@@H]1OP(=O)([O-])[O-]
- NAD(+) [NAD(1−)]: CHEBI:57540; formula C21H26N7O14P2, charge -1; SMILES NC(=O)c1ccc[n+]([C@@H]2O[C@H](COP(=O)([O-])OP(=O)([O-])OC[C@H]3O[C@@H](n4cnc5c(N)ncnc54)[C@H](O)[C@@H]3O)[C@@H](O)[C@H]2O)c1
- 3-oxo-(6Z,9Z,12Z)-octadecatrienoyl-CoA [3-oxo-(6Z,9Z,12Z)-octadecatrienoyl-CoA(4−)]: CHEBI:233780; formula C39H58N7O18P3S, charge -4; SMILES CCCCC/C=C\C/C=C\C/C=C\CCC(=O)CC(=O)SCCNC(=O)CCNC(=O)[C@H](O)C(C)(C)COP(=O)([O-])OP(=O)([O-])OC[C@H]1O[C@@H](n2cnc3c(N)ncnc32)[C@H](O)[C@@H]1OP(=O)([O-])[O-]
- NADH [NADH(2−)]: CHEBI:57945; formula C21H27N7O14P2, charge -2; SMILES NC(=O)C1=CN([C@@H]2O[C@H](COP(=O)([O-])OP(=O)([O-])OC[C@H]3O[C@@H](n4cnc5c(N)ncnc54)[C@H](O)[C@@H]3O)[C@@H](O)[C@H]2O)C=CC1
- H(+) [hydron]: CHEBI:15378; formula H, charge 1; SMILES [H+]
Reaction SMILES (left to right): CCCCC/C=C\C/C=C\C/C=C\CC[C@@H](O)CC(=O)SCCNC(=O)CCNC(=O)[C@H](O)C(C)(C)COP(=O)([O-])OP(=O)([O-])OC[C@H]1O[C@@H](N2C=NC3=C2N=CN=C3N)[C@H](O)[C@@H]1OP(=O)([O-])[O-].NC(=O)C1=CC=C[N+]([C@@H]2O[C@H](COP(=O)([O-])OP(=O)([O-])OC[C@H]3O[C@@H](N4C=NC5=C4N=CN=C5N)[C@H](O)[C@@H]3O)[C@@H](O)[C@H]2O)=C1>>CCCCC/C=C\C/C=C\C/C=C\CCC(=O)CC(=O)SCCNC(=O)CCNC(=O)[C@H](O)C(C)(C)COP(=O)([O-])OP(=O)([O-])OC[C@H]1O[C@@H](N2C=NC3=C2N=CN=C3N)[C@H](O)[C@@H]1OP(=O)([O-])[O-].NC(=O)C1=CN([C@@H]2O[C@H](COP(=O)([O-])OP(=O)([O-])OC[C@H]3O[C@@H](N4C=NC5=C4N=CN=C5N)[C@H](O)[C@@H]3O)[C@@H](O)[C@H]2O)C=CC1.[H+]
Status: preliminary, chemically balanced.
Comment: Inferred from experimental evidence in parent RHEA:78935.
Specific form of: a long-chain (3R)-hydroxyacyl-CoA + NAD(+) = a long-chain 3-oxo-fatty acyl-CoA + NADH + H(+) (RHEA:78935)

Enzymes curated in Swiss-Prot (3 proteins, 3 organisms):
- Homo sapiens (Human): HSD17B4, Peroxisomal multifunctional enzyme type 2 (P51659; physiological direction left-to-right; curator inference; PMID:15060085)
- Mus musculus (Mouse): Hsd17b4, Peroxisomal multifunctional enzyme type 2 (P51660; physiological direction left-to-right; by similarity)
- Rattus norvegicus (Rat): Hsd17b4, Peroxisomal multifunctional enzyme type 2 (P97852; physiological direction left-to-right; by similarity)

Literature: PMID:35951481
